Pathway figure: Metabolic abnormalities is the underlying mechanism of Th17/Treg imbalance in SLE patients
Paper: T Cell Metabolism: A New Perspective on Th17/Treg Cell Imbalance in Systemic Lupus Erythematosus. Juan Shan, et al. Front Immunol. 2020;11:1027. PMC7257669, F1
Automatic matches of the figure's words to Mus musculus gene names (unchecked): Mtor, Acc, Os

Caption: Metabolic abnormalities is the underlying mechanism of Th17/Treg imbalance in SLE patients. Th17 and Treg cells have a distinct metabolic pattern: pentose phosphate pathway, glycolysis, fatty acid synthesis, and glutaminolysis are preferentially increased in Th17 cells, while fatty acid oxidation and oxidative phosphorylation are active in Treg cells. However, metabolic abnormalities of T cells in SLE patients, including enhanced glycolysis, active lipid synthesis, increased glutaminolysis, and high mTOR activation, are all conducive to Th17 differentiation and function. For this reason, we speculated that abnormal T cell metabolism was the mechanism underlying Th17/Treg imbalance in SLE patients. The intervention of metabolic pathways to reprogram T cell metabolic patterns in SLE patients, reduce their overactivated glycolysis and lipid synthesis levels, and promote the oxidation of fatty acids, is expected to reverse the Treg/Th17 imbalance in patients and restore their normal immune function.
